ADRB3 (adrenergic, beta-3-, receptor)
Signalling relations curated in SPIKE. Organism: Homo sapiens.

Member of:  B-adrenoceptors (family)